EC 1.14.99.23: 3-hydroxybenzoate 2-monooxygenase

Reaction catalysed:
- 3-hydroxybenzoate + AH2 + O2 = 2,3-dihydroxybenzoate + A + H2O
Other names: 3-hydroxybenzoate 2-hydroxylase
Class: Oxidoreductases (EC 1.-.-.-) > Acting on paired donors, with incorporation or reduction of molecular oxygen. The oxygen incorporated need not be derived from O2 (EC 1.14.-.-) > Miscellaneous (EC 1.14.99.-)
Rhea reactions: 3-hydroxybenzoate + AH2 + O2 = 2,3-dihydroxybenzoate + A + H2O (RHEA:14193)
